Pathway figure: Schematic model depicting the mechanism of DEPDC1-induced HCC progression
Paper: DEPDC1 drives hepatocellular carcinoma cell proliferation, invasion and angiogenesis by regulating the CCL20/CCR6 signaling pathway. Wubin Guo, et al. Oncol Rep. 2019 Sep;42(3):1075-1089. PMC6667871, F8
Text mining of the figure suggests these Homo sapiens genes: CCR6, CCL20, DEPDC1
Text mining of the figure suggests these Mus musculus genes: Ccr6, Ccl20, Myc

Caption: Schematic model depicting the mechanism of DEPDC1-induced HCC progression. DEPDC1 promotes HCC cell proliferation, colony formation and invasion via the CCL20/CCR6 axis. DEPDC1 also induces the activation of p-Akt via the CCL20/CCR6 axis, thereby promoting the protein expression of c-myc and cyclin E1 and HCC cell proliferation. DEPDC1-induced HCC cell-derived CCL20 regulates HUVEC angiogenesis and invasion by mediating endothelial CCR6. DEPDC1, DEP domain containing 1; HCC, hepatocellular carcinoma; CCL20, chemokine (C-C motif) ligand 20; CCR6, chemokine (C-C motif) receptor 6; p-, phosphorylated; HUVEC, human umbilical vein endothelial cells.
